Novamethymycin (cpd31314) in ModelSEED biochemistry

formula C25H44NO8, charge 1, mass 485.2989; SMILES C[C@@H]1C[C@H]([NH+](C)C)[C@@H](O)[C@H](O[C@H]2[C@@H](C)C[C@@H](C)C(=O)/C=C/[C@](C)(O)[C@@H]([C@@H](C)O)OC(=O)[C@@H]2C)O1; InChIKey HYJMTIGQCJGKFQ-CGNAQTDSSA-O

Synonyms: (3R,4S,5S,7R,9E,11R,12S)-11-hydroxy-12-[(1R)-1-hydroxyethyl]-3,5,7,11-tetramethyl-2,8-dioxooxacyclododec-9-en-4-yl 3,4,6-trideoxy-3-(dimethylazaniumyl)-beta-D-xylo-hexopyranoside

KEGG C20741; MetaCyc CPD-15998; ChEBI 77354

Formed in:
- 2 NADPH + 2 O2 + 2 H+ + YC-17 => 2 H2O + 2 NADP + Novamethymycin (rxn40376)
- O2 + 2 H+ + Neomethymycin + 2 Reduced-ferredoxins <=> H2O + 2 Oxidized-ferredoxins + Novamethymycin (rxn44675)
- O2 + 2 H+ + Methymycin + 2 Reduced-ferredoxins <=> H2O + 2 Oxidized-ferredoxins + Novamethymycin (rxn47945)
- 2 O2 + 4 H+ + YC-17 + 4 reduced [2Fe-2S]-[ferredoxin] <=> 2 H2O + Novamethymycin + 4 oxidized [2Fe-2S]-[ferredoxin] (rxn51200)